Pinacidil
Homo sapiens, Comparative Toxicogenomics Database, MeSH D020110

Effects on cell and tissue processes:
- 5-hydroxydecanoic acid inhibits the reaction [Pinacidil results in decreased apoptotic process], in Keratinocytes, Cell Line (PMID 17301957)
- Glyburide inhibits the reaction [Pinacidil results in decreased apoptotic process], in Keratinocytes, Cell Line (PMID 17301957)
- Pinacidil results in decreased apoptotic process, in Keratinocytes, Cell Line (PMID 17301957)
- Pinacidil results in decreased regulation of blood pressure, in Cardiovascular System (PMID 2857601)
- Pinacidil results in decreased regulation of blood pressure, in Blood Vessels (PMID 2196168)
- 5-hydroxydecanoic acid affects the reaction [Pinacidil affects regulation of mitochondrial membrane potential], in Keratinocytes, Cell Line (PMID 17301957)
- Glyburide affects the reaction [Pinacidil affects regulation of mitochondrial membrane potential], in Keratinocytes, Cell Line (PMID 17301957)
- Pinacidil affects regulation of mitochondrial membrane potential, in Keratinocytes, Cell Line (PMID 17301957)
- Pinacidil results in increased response to oxidative stress, in Keratinocytes, Cell Line (PMID 17301957)
- Pinacidil inhibits the reaction [15-Hydroxy-11 alpha,9 alpha-(epoxymethano)prosta-5,13-dienoic Acid results in increased vasoconstriction], in Placenta, Arteries (PMID 16026833)
- Pinacidil results in increased vasodilation, in Placenta, Arteries (PMID 16026833)
- Pinacidil results in increased vasodilation, in Blood Vessels (PMID 2196168)
